Pathway figure: Wnt5a: A Player in the Pathogenesis of Atherosclerosis and other Inflammatory Disorders
Paper: Wnt5a: A Player in the Pathogenesis of Atherosclerosis and other Inflammatory Disorders. Pooja M. Bhatt, et al. Atherosclerosis. ;237(1):155-162. PMC4252768, Figure 2
Candidate Homo sapiens genes, from OCR of the figure and alias matching: WNT5A, ROR2, STAT3

Caption: Toll-like receptor (TLR)- or oxidized-LDL (ox-LDL)-induced activation of macrophages leads to transcription of Wnt5a via (a) NFκB signaling, (b) Ca2+/calmodulin-dependent protein kinase (CAMKII) signaling, or (c) protein kinase C (PKC)- dependent signaling pathways. Wnt5a, when secreted, can work in a paracrine manner to prime endothelial cells, smooth muscle cells, or other cell types (e.g. lymphocytes) by interacting with the frizzled or Ror2 receptors. Induced Wnt5a further mediates up-regulation of inflammatory mediators like IL-6, TNF-α through activated NFκB signaling pathway. All of these events together, result in sustained release of Wnt5a and other pro-inflammatory cytokines that cause cell migration, proliferation and differentiation, which can result in a severe inflammatory response.
